Reaction: Na(+) [side 1] + glycine [side 2] + L-phenylalanine [side 1] = Na(+) [side 2] + glycine [side 1] + L-phenylalanine [side 2]
Mass and charge balanced. Transport between compartments.

The same reaction in each source database:
- BiGG: Sodium [cytosol] + L-Phenylalanine [cytosol] + Glycine [extracellular] = Glycine [cytosol] + Sodium [extracellular] + L-Phenylalanine [extracellular]
- VMH: Sodium [extracellular] + Glycine [cytosol] + L-phenylalanine [extracellular] => Sodium [cytosol] + Glycine [extracellular] + L-phenylalanine [cytosol]

Names: Y+LAT2 Utilized transport

Source identifiers: BiGG r1762, VMH r1762
MetaNetX MNXR105689
